Palmitic Acid
Sus scrofa, Comparative Toxicogenomics Database, MeSH D019308

Effects on cell and tissue processes:
- [deoxynivalenol affects fatty acid metabolic process] which affects the abundance of Palmitic Acid, in Jejunum, Enterocytes, Cell Line (PMID 37257635)
- [Dietary Fats affects long-chain fatty acid metabolic process] which results in decreased abundance of Palmitic Acid, in Colon (PMID 31360149)
- Dietary Fats inhibits the reaction [[Sodium Glutamate affects long-chain fatty acid metabolic process] which results in decreased abundance of Palmitic Acid], in Cecum (PMID 31360149)
- Dietary Fats inhibits the reaction [[Sodium Glutamate affects long-chain fatty acid metabolic process] which results in decreased abundance of Palmitic Acid], in Colon (PMID 31360149)
- [Sodium Glutamate affects long-chain fatty acid metabolic process] which results in decreased abundance of Palmitic Acid, in Cecum (PMID 31360149)
- [Sodium Glutamate affects long-chain fatty acid metabolic process] which results in decreased abundance of Palmitic Acid, in Colon (PMID 31360149)
- Sodium Glutamate promotes the reaction [[Dietary Fats affects long-chain fatty acid metabolic process] which results in decreased abundance of Palmitic Acid], in Colon (PMID 31360149)
